A KEGG ortholog group

## Functional classification
- KEGG Orthology (KO) > Brite Hierarchies > Protein families: genetic information processing > Membrane trafficking
- Membrane trafficking > Endosome - Lysosome transport > Rab GTPases and associated proteins > Rab associated proteins

This ortholog is neuronal vesicle trafficking-associated protein 1.
KEGG ortholog K26676
Symbol: NSG1

## Genes in model organisms
- Homo sapiens (human): NSG1
- Mus musculus (house mouse): Nsg1
- Rattus norvegicus (rat): Nsg1

## Cross-references
- GO: 0032051

## References
- Ohnishi S et al. Identification of NEEP21, encoding neuron-enriched endosomal protein of 21 kDa, as a transcriptional target of tumor suppressor p53. Int J Oncol 37:1133-41 (2010) doi:10.3892/ijo_00000765
